Pathway figure: Macrophages
Paper: Macrophages. Masataka Nishiga, et al. Circ Res. 2021 Jun 25;129(1):47-49. PMC8221538, F1

Caption: Indirect effect of coronavirus disease 2019 (COVID-19) on the heart through macrophage-mediated inflammation. COVID-19 causes myocardial injury through either direct infection or indirect inflammation-mediated pathways. Using a coculture system of cardiomyocytes (CMs) and macrophages, Yang et al demonstrated macrophage-mediated cardiac damage by SARS-CoV-2 (severe acute respiratory syndrome coronavirus 2). Tofacitinib and ranolazine are the 2 candidate drugs identified in this study that can alleviate this process by (1) inhibiting IL (interleukin)-6/TNF (tumor necrosis factor)-α production in macrophages (tofacitinib), (2) inhibiting JAK-STAT (JAK-signal transducer and activator of transcription) pathway in CMs (tofacitinib), or (3) inhibiting reactive oxidative species (ROS) production in CMs (ranolazine). Figure created with BioRender.com.
